Caption: The core pathological mechanism of AD manifests as Aβ-Tau toxic synergy (red module): Aberrant cleavage of APP by β/γ-secretases generates Aβ42/43, which is deposited and directly binds mitochondrial VDAC/ATP synthase to inhibit the respiratory chain, causing ATP depletion and ROS burst. Concurrently, hyperphosphorylated tau forms NFTs, disrupting microtubule structure and blocking mitochondrial transport while activating GSK-3β to amplify ROS production. This creates a self-reinforcing loop—Aβ activates GSK-3β to promote tau phosphorylation, while tau aggregation reciprocally enhances Aβ deposition. In signaling pathway dysregulation (blue module), PI3K-Akt pathway suppression releases GSK-3β (exacerbating tau pathology) and collapses glucose metabolism; MAPK hyperactivation (ERK-mediated VDAC phosphorylation damaging mitochondria, JNK/p38 triggering apoptosis/neuroinflammation) combines with GSK-3β-driven mitochondrial fission via Drp1 phosphorylation. Genetic–epigenetic dysregulation (purple module) involves APP/PS mutations and the APOE4 allele that promotes Aβ overproduction/deposition, DNA hypomethylation/aberrant histone modifications that causes pathological protein accumulation, and miRNA imbalance that worsens mitochondrial gene dysfunction. Through cross-module cascades, ROS bursts activate MAPK pathways to disrupt calcium homeostasis, while PI3K-Akt inhibition-induced energy crisis and epigenetic abnormalities synergistically amplify Aβ/Tau toxicity, ultimately forming an irreversible neurodegenerative pathological network
Paper: Three-dimensional interactive network: Mitochondrial-metabolic-calcium homeostasis driving Alzheimer’s disease. Tingting Liu, et al. Genes Dis. 2026 May;13(3). PMC12874427, F5
Pathway figure: Three-dimensional interactive network: Mitochondrial-metabolic-calcium homeostasis driving Alzheimer’s disease
